SynGO synapse annotation of SRGAP2B
GO-CAM causal activity model. Organism: Homo sapiens.
Rationale: Figure 1: SRGAP2A and the emergence of the human-specific paralogs SRGAP2B and SRGAP2C. Authors analyzed the ability of human-SRGAP2B and -SRGAP2C to regulate excitatory synaptic density and maturation in mice by quantifying spine density and spine head size of apical oblique dendrites at juvenile (P21 - Fig. 3) and adult (>P65 - Fig. 4) stages of layer 2/3 cortical pyramidal neurons. Figure 3c, 4b: expression of SRGAP2B induced an increase in dendritic spine density at P21 and a minor increase at P65 (note; effect was stronger in SRGAP2C for both time points). Figure 3d, 4c: expression of SRGAP2B induced a decrease in dendritic spine head size at P21 (note; effect was stronger in SRGAP2C) but no significant differences at P65.. Experimental description: From M&M: "Cortical neurons were ex utero electroporated (EUE) by injecting endotoxin-free DNA (500 ng/ul for cell filler and 750 ng/ul for each fusion protein construct) into the lateral ventricle of E15.5 mouse embryos and ..." "Plasmids for expression of SRGAP2A-RFP, SRGAP2C-RFP, SRGAP2B-RFP, F-BARΔ49 -RFP, 5R-RFP, F-BARx-RFP, and myristoylated-Venus (mVenus), were as previously described" (PMID: 22559944).
Gene products: SRGAP2B

Annotated activities:
1. activity of SRGAP2B [confocal microscopy, over expression analysis: PMID 31822692]
   part of: regulation of synapse assembly (occurs in glutamatergic synapse (part of cerebral cortex)) [PMID 31822692]